# Cyp2c23 (Cytochrome P450 2C23, P24470), Rattus norvegicus

Lipid metabolism enzyme curated in SwissLipids (SLP:000001688). Curated reactions: 5.

- (5Z,8Z,11Z,14Z,17Z)-eicosapentaenoate + O2 + reduced-[NADPH--hemoprotein reductase] => (17R,18S)-epoxy-(5Z,8Z,11Z,14Z)-eicosatetraenoate + H2O + H+ + oxidized-[NADPH--hemoprotein reductase] [RHEA:39780]
- 1 O2 + 1 (5Z,8Z,11Z,14Z,17Z)-eicosapentaenoate + 1 FMNH2 => 1 FMN + 1 H2O + 1 8,9-epoxy-(5Z,11Z,14Z,17Z)-eicosatetraenoate + 1 H+ [RHEA:52169]
- 1 (5Z,8Z,11Z,14Z,17Z)-eicosapentaenoate + 1 FMNH2 + 1 O2 => 1 FMN + 1 H2O + 1 H+ + 1 11,12-epoxy-(5Z,8Z,14Z,17Z)-eicosatetraenoate [RHEA:52173]
- 1 O2 + 1 FMNH2 + 1 (5Z,8Z,11Z,14Z,17Z)-eicosapentaenoate => 1 H+ + 1 14,15-epoxy-(5Z,8Z,11Z,17Z)-eicosatetraenoate + 1 FMN + 1 H2O [RHEA:52177]
- (5Z,8Z,11Z,14Z,17Z)-eicosapentaenoate + O2 + reduced [NADPH—hemoprotein reductase] => (17S,18R)-epoxy-(5Z,8Z,11Z,14Z)-eicosatetraenoate + H2O + H+ + oxidized [NADPH—hemoprotein reductase] [RHEA:39784]